Curated chemical-gene interactions, Comparative Toxicogenomics Database
Organism: Chrysemys picta

Interactions in context:
- the compound inhibits the reaction [[6-fluorotestosterone co-treated with Norgestrel] binds to and results in increased activity of AR protein] (PMID 33049310)
- the compound binds to and results in increased activity of THRA protein (PMID 33049310)

Compound: dicloran (MeSH C004354)
